HPF1-PARP2-nucleosome complex
Homo sapiens, CORUM

HPF1 binds to nucleosomes and to PARP2 rather weakly, but it binds to the preformed PARP2-nucleosome complex with a much higher affinity, indicating that PARP2 bound to damaged chromatin provides a binding platform for HPF1. The resulting HPF1-PARP2-nucleosome complex is enzymatically active.

Functions: chromatin; chromatin binding; nucleus; DNA damage response; regulation of protein ADP-ribosylation; regulation of double-strand break repair
Cell line: in vitro system with human cDNA
Purification: molecular sieving; electrophoretic mobility shift assay
Reference: PMID 33141820

Subunits (2):
- HPF1 (histone PARylation factor 1): Histone PARylation factor 1
- PARP2 (poly(ADP-ribose) polymerase 2): Poly [ADP-ribose] polymerase 2
